# SMCP
Organism: Homo sapiens
Identifier: P49901
Protein name: Sperm mitochondrial-associated cysteine-rich protein

Regulation collected from pathway and interaction resources:
- Binding partners, no direction known: DYNLL1 [HuRI, IntAct; PMID 32296183]; KRT31 [HuRI, IntAct; PMID 25416956, 32296183]; KRTAP10-7 [HuRI, IntAct; PMID 25416956, 32296183]; KRTAP10-8 [HuRI, IntAct; PMID 25416956, 32296183]; KRTAP10-9 [HuRI, IntAct; PMID 25416956, 32296183]; KRTAP4-11 [HuRI, IntAct; PMID 25416956, 32296183]; KRTAP4-12 [HPRD, HuRI, IntAct, SPIKE; PMID 16189514, 25416956, 32296183, 16713569]; KRTAP5-6 [HuRI, IntAct; PMID 25416956, 32296183]; KRTAP5-9 [HuRI, IntAct; PMID 25416956, 32296183]; KRTAP9-2 [HuRI, IntAct; PMID 25416956, 32296183]; LCE4A [HuRI, IntAct; PMID 25416956, 32296183]; NOTCH2NLA [HuRI, IntAct; PMID 25416956, 31515488]; PLSCR1 [HPRD, SPIKE; PMID 16189514, 17145710]

Intercellular roles and location: intracellular